BTS1, farnesyltranstransferase (Saccharomyces cerevisiae S288c)

Lipid-related gene in the LIPID MAPS Proteome Database (LMP006821). Gene ID 856036. UniProt Q12051.

Synonyms: -
Alternate names: farnesyltranstransferase
EC Number: 2.5.1.-
Biophysicochemical Properties: Kinetic parameters: KM=3.2 uM for farnesyl diphosphate; KM=0.8 uM for isopentenyl diphosphate;
Catalytic Activity: (2E,6E)-farnesyl diphosphate + isopentenyl diphosphate = diphosphate + geranylgeranyl diphosphate.
Catalytic Activity: Dimethylallyl diphosphate + isopentenyl diphosphate = diphosphate + geranyl diphosphate.
Catalytic Activity: Geranyl diphosphate + isopentenyl diphosphate = diphosphate + (2E,6E)-farnesyl diphosphate.
Cofactor: Name=Mg(2+); Xref=ChEBI:CHEBI:18420; Evidence={ECO:0000269 PubMed:17535895}; Note=Binds 3 Mg(2+) ions per subunit. {ECO:0000269 PubMed:17535895};
Function: Catalyzes the trans-addition of the 3 molecules of IPP onto DMAPP to form geranylgeranyl pyrophosphate. Required for the membrane attachment of YPT1 and SEC4. May be involved in vesicle trafficking and protein sorting. {ECO:0000269 PubMed:15296494, ECO:0000269 PubMed:7665600}.
Pathway: Isoprenoid biosynthesis; farnesyl diphosphate biosynthesis; farnesyl diphosphate from geranyl diphosphate and isopentenyl diphosphate: step 1/1.
Pathway: Isoprenoid biosynthesis; geranyl diphosphate biosynthesis; geranyl diphosphate from dimethylallyl diphosphate and isopentenyl diphosphate: step 1/1.
Pathway: Isoprenoid biosynthesis; geranylgeranyl diphosphate biosynthesis; geranylgeranyl diphosphate from farnesyl diphosphate and isopentenyl diphosphate: step 1/1.
Similarity: Belongs to the FPP/GGPP synthase family. {ECO:0000305}.
Subcellular Location: Cytoplasm {ECO:0000250}.
KEGG pathways: Biosynthesis of secondary metabolites; Terpenoid backbone biosynthesis
Reactome pathways: Cholesterol biosynthesis
GO function: dimethylallyltranstransferase activity (IEA); farnesyltranstransferase activity (IDA); geranyltranstransferase activity (IEA); metal ion binding (IEA)
GO process: carotenoid biosynthetic process (IEA); farnesyl diphosphate biosynthetic process (IEA); geranyl diphosphate biosynthetic process (IEA); geranylgeranyl diphosphate biosynthetic process (IEA); protein transport (IEA); terpenoid biosynthetic process (IDA)
GO component: cytoplasm (IEA)
Domains: Isoprenoid synthase domain; Polyprenyl synthetase; Polyprenyl synthetase-related